NMD degrades mRNAs encoding UPR components
Stress and the nonsense-mediated RNA decay pathway. Alexandra E Goetz, et al. Cell Mol Life Sci. ;74(19):3509-3531. PMC5683946, F2

NMD degrades mRNAs encoding UPR components. A simplified diagram depicting the three UPR pathways, activated by the PERK, IRE1, and ATF6 sensors, respectively. When chaperones, including BiP and TNRC5, leave these sensors to bind unfolded proteins, the sensors activate intracellular signaling, leading to transcriptional activation, as shown. UPR components encoded by high-confidence NMD target RNAs are designated in red font; UPR components encoded by mRNAs that less evidence suggests are NMD target mRNAs are designated in black font. XBP1u XBP1 unspliced, XBP1s XBP1 spliced isoform.

Candidate Homo sapiens genes, from OCR of the figure and alias matching: EIF2A, ATF6, ATF4, ATF3, XBP1, TRAF2, FSD1L, PDRG1, BAX
